# Autophagosome-lysosome fusion (SNARE)
KEGG network element N02022, Homo sapiens
Type: Reference

Definition:
RAB7A+EPG5 == VAMP8 == SNAP29 == STX17

Steps:
1. RAB7A+EPG5 forms a complex with VAMP8.
2. VAMP8 forms a complex with SNAP29.
3. SNAP29 forms a complex with STX17.

Genes:
- RAB7A; ras-related protein Rab-7a (GeneID 7879)
- EPG5; ectopic P granules protein 5 homolog isoform 1 (GeneID 57724)
- VAMP8; vesicle-associated membrane protein 8 (GeneID 8673)
- SNAP29; synaptosomal-associated protein 29 (GeneID 9342)
- STX17; syntaxin-17 (GeneID 55014)

Network maps:
- Lysosome biogenesis (nt06550)

Pathways:
- Lysosome biogenesis (hsa04142)

References:
- Wang Z et al. The Vici Syndrome Protein EPG5 Is a Rab7 Effector that Determines the Fusion Specificity of Autophagosomes with Late Endosomes/Lysosomes. Mol Cell 63:781-95 (2016) PMID:27588602
